Pathway figure: Signaling pathways in angiogenesis
Paper: Molecular Mechanisms of Tumor Angiogenesis. Safiyyah Ziyad, et al. Genes Cancer. 2011 Dec;2(12):1085-1096. PMC3411131, F3
Text mining of the figure suggests these Homo sapiens genes: NOTCH1, NOTCH2, NOTCH3, NOTCH4, PSMB6, YY1, DLL1, KDR, KAT5, METTL8, ITFG1, TIPRL, VEGFA, VEGFB, VEGFC, VEGFD, PGF, F2RL2, PARD3

Caption: Signaling pathways in angiogenesis. The key cellular events associated with tumor angiogenesis are very similar to those described in developmental angiogenesis. A vascular sprout is composed of stalk cells and tip cells. The distinction between stalk and tip is conveyed by Notch signaling, which is higher in the stalk than in the tip cell. Tip cells received signals from a gradient of VEGF and from the Slit-Robo pathway.
